Gluconeogenesis in Corynebacterium kroppenstedtii (strain DSM 44385 / JCM 11950 / CIP 105744 / CCUG 35717)

Class: Carbohydrate biosynthesis

Member: Phosphoenolpyruvate carboxykinase [GTP], gene pckG (ckrop_0253), UniProt C4LGT5, EC 4.1.1.32
  oxaloacetate + GTP = phosphoenolpyruvate + GDP + CO2 [RHEA:10388]
  Cofactors: Mn(2+)
  Location: Cytoplasm
  Evidence for the pathway: by sequence model
Member: Glucose-6-phosphate isomerase, gene pgi (ckrop_0469), UniProt C4LHE0, EC 5.3.1.9
  alpha-D-glucose 6-phosphate = beta-D-fructose 6-phosphate [RHEA:11816]
  Location: Cytoplasm
  Evidence for the pathway: by sequence model
